Caption: Mechanisms involved in the immune response and C4 intrathecal synthesis against Angiostrongylus cantonensis larvae invasion throughout the damaged blood-brain barrier (BBB). Larvae take advantage of existing factors such as metalloproteinases (MMPs) and adhesion molecules to enter the cerebrospinal fluid space. Antigen-presenting cells (APCs) are important in the innate response. C4 can play an essential role by the interaction with mannose-binding lectin (MBL) or C2 from the classical pathway. Complement component 2 bound to C4b is cleaved by classical (C1s) or lectin (MASP2) proteases to produce C4bC2a.The final products of complement activation forming the membrane attack complex with the interaction of Th1 and Th2 mechanisms produce inflammation, necrosis, and apoptotic cells. Neurotoxins produced by eosinophils during the inflammation process including antibody production should be the most responsible for the central nervous system damage. This figure appears in color at www.ajtmh.org.
Paper: Reibergram of Intrathecal Synthesis of C4 in Patients with Eosinophilic Meningitis Caused by Angiostrongylus cantonensis. Bárbara Padilla-Docal, et al. Am J Trop Med Hyg. 2010 Jun;82(6):1094-1098. PMC2877416, Figure 2
Pathway figure: Mechanisms involved in the immune response and C4 intrathecal synthesis against Angiostrongylus cantonensis larvae invasion throughout the damaged blood-brain barrier (BBB)
